dolichyl glucosyl phosphate biosynthesis

Organism: Saccharomyces cerevisiae S288C
Source: YeastPathways SGD 22.5

Steps:
1. D-glucopyranose 6-phosphate <=> α-D-glucopyranose 1-phosphate (EC 5.4.2.2; PHOSPHOGLUCMUT-RXN)
   enzyme: phosphoglucomutase, encoded by PGM1 (YKL127W); evidence: experimental, PMID 8119301
   enzyme: phosphoglucomutase, encoded by PGM2 (YMR105C); inhibited by Li+; evidence: experimental, PMID 7768805. Note: High concentrations of Mg2+ could protect the enzyme against Li+ inhibition [PMID 11500487]. Mg2+ is an activator of the rabbit enzyme [PMID 623770].
2. H+ + α-D-glucopyranose 1-phosphate + UTP <=> UDP-α-D-glucose + diphosphate (EC 2.7.7.64, 2.7.7.9; GLUC1PURIDYLTRANS-RXN)
   enzyme: UTP glucose-1-phosphate uridylyltransferase, encoded by YHL012W
   enzyme: UDP-glucose pyrophosphorylase, encoded by UGP1 (YKL035W); cofactors: Mg2+; inhibited by CDTA; Km UDP-α-D-glucose 81 µM, diphosphate 95 µM; evidence: experimental, PMID 17010990, 7588797
3. a dolichyl phosphate + UDP-α-D-glucose => a dolichyl β-D-glucosyl phosphate + UDP (EC 2.4.1.117; 2.4.1.117-RXN)
   enzyme: UDP-glucose:dolichyl-phosphate glucosyltransferase, encoded by ALG5 (YPL227C); evidence: experimental, PMID 8076653, 2138781. Note: Enzyme activity has been demonstrated in yeast microsomal membrane preparations and in E. coli lysates [PMID 8076653, 2138781].

Genes (5): PGM1, PGM2, YHL012W, UGP1, ALG5

Identifier: PWY3O-1565
Synonyms: dolichyl-phosphate-glucose biosynthesis
Pathway class: Sugar Biosynthesis
Linked pathways: a dolichyl β-D-glucosyl phosphate -> lipid-linked oligosaccharide biosynthesis
References: PMID 9878760, 23751184

Summary:
In the dolichol pathway of N-linked glycosylation, an oligosaccharide consisting of two N-acetylglucosamine (GlcNAc), nine mannosyl, and three glucosyl residues (abbreviated GlcNAc2Man9Glc3) is assembled on the lipid carrier dolichol-pyrophosphate (Dol-PP). This assembly is catalyzed by several groups of glycosyltransferases, each using a different nucleotide-activated or Dol-P-bound sugar as their donor substrate. One such substrate is Dol-P-glucose, which provides glucose residues for assembly of the terminal Glc3 cap on the lipid-linked oligosaccharide (LLO).

In S. cerevisiae, Dol-P-glucose is synthesized from glucose-6-phosphate (G6P) in three steps: conversion of G6P to glucose-1-phosphate by phosphoglucomutase (Pgm1p or Pgm2p), formation of UDP-glucose from glucose-1-phosphate and UTP via UDP-glucose pyrophosphorylase (Ugp1p), and transfer of glucose from UDP-glucose to Dol-P by UDP-glucose:dolichyl-phosphate glucosyltransferase (Alg5p). After its production, Dol-P-glucose may serve as substrate for the glycosyltransferases Alg6p, Alg8p, and Die2p/Alg10p within the lumen of the endoplasmic reticulum (ER). These enzymes catalyze the sequential addition of three glucose residues, each derived from a molecule of Dol-P-glucose, to the growing LLO during the final steps of LLO biosynthesis.

References: [PMID 23751184][PMID 9878760]
